PLA2G1B (Homo sapiens): relations recorded in HumanCyc
The pairs below are inferred automatically from reactions and complexes. Any citations are for those, not for the pair itself.

PLA2G1B catalyses a step that follows the step catalysed by CDIPT [PMID 8110188, 9407135]; CEPT1 [PMID 6352085, 10191259, 14998370]; CHPT1 [PMID 6352085]; LPCAT1 [PMID 6352085]; LPCAT2 [PMID 6352085]; LPCAT3 [PMID 6352085]; LPCAT4 [PMID 6352085]; MTMR14 [PMID 2925608, 7060561, 8300559, 9188469, 10224048, 10455175 and 19 more]; MTMR3 [PMID 2925608, 7060561, 8300559, 9188469, 10224048, 10455175 and 19 more]; PISD [PMID 14998370]; PTDSS2 [PMID 14998370, 19014349]; PTEN [PMID 9593664]; SACM1L [PMID 14527956]; SELENOI [PMID 14998370, 17132865].
PLA2G1B catalyses a step that precedes the step catalysed by CLC [PMID 6352085]; LGALS13 [PMID 6352085]; LPCAT1 [PMID 6352085]; LPCAT2 [PMID 6352085]; LPCAT3 [PMID 6352085]; LPCAT4 [PMID 6352085]; LYPLA1 [PMID 6352085]; LYPLA2 [PMID 6352085]; PLA2G15 [PMID 6352085]; PNPLA6 [PMID 6352085].
PLA2G1B controls consumption of a 1-phosphatidyl-1D-myo-inositol; phosphatidylethanolamine [PMID 14998370].
PLA2G1B controls production of a 2-lysophosphatidyl-D-myo-inositol; carboxylic acid anion.